dTDP-6-deoxy-L-talose 4-dehydrogenase [NAD(P)+]
EC 1.1.1.344
Class: Oxidoreductases > Acting on the CH-OH group of donors > With NAD+ or NADP+ as acceptor
Systematic name: dTDP-6-deoxy-beta-L-talose:NAD(P)+ 4-oxidoreductase
Also called: tal (gene name)

Reaction:
* dTDP-6-deoxy-beta-L-talose + NAD(P)+ = dTDP-4-dehydro-beta-L-rhamnose + NAD(P)H + H+

Reactions in KEGG:
* dTDP-6-deoxy-beta-L-talose + NADP+ <=> dTDP-4-dehydro-beta-L-rhamnose + NADPH + H+ (R02776)
* dTDP-6-deoxy-beta-L-talose + NAD+ <=> dTDP-4-dehydro-beta-L-rhamnose + NADH + H+ (R10190)

Substrates:
* dTDP-6-deoxy-beta-L-talose; NAD+; NADP+

Products:
* dTDP-4-dehydro-beta-L-rhamnose; NADH; NADPH; H+

Pathways:
* Polyketide sugar unit biosynthesis (map00523)
* O-Antigen nucleotide sugar biosynthesis (map00541)
* Metabolic pathways (map01100)
* Biosynthesis of secondary metabolites (map01110)

Comment:
* The enzyme works equally well with NAD+ and NADP+.

Orthologs:
* dTDP-6-deoxy-L-talose 4-dehydrogenase [NAD(P)+] (tal, K19652)

History:
* EC 1.1.1.344 created 2013

References:
* Karki S et al. Cloning and in vitro characterization of dTDP-6-deoxy-L-talose biosynthetic genes from Kitasatospora kifunensis featuring the dTDP-6-deoxy-L-lyxo-4-hexulose reductase that synthesizes dTDP-6-deoxy-L-talose. Carbohydr Res 345:1958-62 (2010) PMID:20667525
